Alpha-(1,3)-fucosyltransferase (gene FUT6, UniProt P51993, HMDBP09962, locus 19p13.3); also called Fuc-TVI, FucT-VI, Fucosyltransferase 6, Fucosyltransferase VI, Galactoside 3-L-fucosyltransferase

Organism: Homo sapiens
Type: enzyme
EC: 2.4.1.152
Location: Single-pass type II membrane protein; Golgi apparatus; Golgi stack membrane
General function: Involved in fucosyltransferase activity
Specific function: Enzyme involved in the biosynthesis of the E-Selectin ligand, sialyl-Lewis X. Catalyzes the transfer of fucose from GDP-beta-fucose to alpha-2,3 sialylated substrates.
Domains: Glyco_transf_10 (PF00852)

Reactions:
GDP-L-fucose + beta-D-galactosyl-(1->3)-N-acetyl-D-glucosaminyl-R = Guanosine diphosphate + beta-D-galactosyl-(1->3)-(alpha-L-fucosyl-(1->4))-N-acetyl-beta-D-glucosaminyl-R (experimental data)
GDP-L-fucose + Paragloboside = GDP+III3Fuc-nLc4Cer (experimental data; R06025)
GDP-L-fucose + nLc6Cer = GDP+V3Fuc-nLc6Cer (experimental data; R06038)
GDP-L-fucose + nLc8Cer = GDP+ (experimental data; R06039)
GDP-L-fucose + VI2Fuc-nLc6 = GDP+ (experimental data; R06076)
GDP-L-fucose + IV2Fuc-nLc4Cer = GDP+III3,IV2Fuc-nLc4Cer (experimental data; R06095)
GDP-L-fucose+ = GDP+ (experimental data; R06222)
GDP-L-fucose+ = GDP+ (experimental data; R06224)
GDP-L-fucose+ = GDP+ (experimental data; R06227)
GDP-L-fucose + nLc6Cer = GDP+III3Fuc-nLc6Cer (experimental data; R06230)
GDP-L-fucose + Sialyl-3-paragloboside = GDP+IV3NeuAc,III3Fuc-nLc4Cer (experimental data; R06075)
GDP-L-fucose + V3Fuc-nLc6Cer = GDP+V3Fuc,III3Fuc-nLc6Cer (experimental data; R06221)
GDP-L-fucose + alpha-2,3-Neu-N-acetyl-1,4-beta-D-galactosyl-N-acetyl-D-glucosaminyl-R = Guanosine diphosphate + alpha-2,3-Neu-N-acetyl-1,4-beta-D-galactosyl-(alpha-1,3-L-fucosyl)-N-acetyl-D-glucosaminyl-R (experimental data)

Pathways:
Glycosphingolipid biosynthesis - lacto and neolacto series (map00601); protein glycosylation

Associated metabolites:
GDP-L-fucose; Guanosine diphosphate

Gene Ontology:
Biological process: protein glycosylation; L-fucose catabolic process
Cellular component: Golgi cisterna membrane; integral to membrane; Golgi apparatus
Component: membrane; cell part
Function: fucosyltransferase activity; transferase activity, transferring hexosyl groups; transferase activity, transferring glycosyl groups; catalytic activity; transferase activity
Molecular function: 3-galactosyl-N-acetylglucosaminide 4-alpha-L-fucosyltransferase activity; alpha-(1->3)-fucosyltransferase activity
Process: protein modification process; macromolecule modification; macromolecule metabolic process; metabolic process; protein amino acid glycosylation

References:
PMID 15057824, PMID 7650030, PMID 1520296, PMID 1339443